BioModels MODEL2503040001, file Lymph_nodes_upper_airways_comp.xml: Lymph_nodes_upper_airways_comp

Compartments: Lymph_nodes_upper_airways_comp (size 1)

Species
- B_n: initial 33000
- CTL: initial 0
- IDC_ua: initial 0
- Ig: initial 0
- MDC: initial 0
- P: initial 0
- T_n: initial 16000
- V: initial 0

Reactions
1. B_n ->: B_n => (nothing)
   rate = d_B * B_n
2. B_n -MDC-> P: B_n => P
   modifier: MDC (raises the rate)
   rate = a_B_P * B_n * MDC / (MDC + s_MDC_B_diff)
3. -MDC-> B_n: (nothing) => B_n
   modifier: MDC (raises the rate)
   rate = p_B * B_n * MDC / (MDC + s_MDC_B_prol)
4. -> B_n: (nothing) => B_n
   rate = d_B * B_0
5. T_n ->: T_n => (nothing)
   rate = d_CD8 * T_n
6. T_n -MDC-> CTL: T_n => CTL
   modifier: MDC (raises the rate)
   rate = a_CD8_CTL * T_n * MDC / (MDC + s_MDC_CD8_diff)
7. -MDC-> T_n: (nothing) => T_n
   modifier: MDC (raises the rate)
   rate = p_CD8 * T_n * MDC / (MDC + s_MDC_CD8_prol)
8. -> T_n: (nothing) => T_n
   rate = d_CD8 * CD8_0
9. CTL ->: CTL => (nothing)
   rate = d_CTL * CTL
10. IDC_ua -V-> MDC: IDC_ua => MDC
   modifier: V (raises the rate)
   rate = m_IDC_ln * IDC_ua * V / (V + s_V_IDC_migr)
11. Ig ->: Ig => (nothing)
   rate = d_Ig * Ig
12. -P-> Ig: (nothing) => Ig
   modifier: P (raises the rate)
   rate = r_Ig * P
13. MDC ->: MDC => (nothing)
   rate = d_MDC * MDC
14. P ->: P => (nothing)
   rate = d_P * P

Parameters
B_0 = 33000; CD8_0 = 16000; a_B_P = 5.298; a_CD8_CTL = 17.64; d_B = 0.008; d_CD8 = 0.008; d_CTL = 0.05; d_Ig = 0.025; d_MDC = 0.5; d_P = 0.2; m_IDC_ln = 0.26; p_B = 4.782
p_CD8 = 11.37; r_Ig = 3e-05; s_MDC_B_diff = 7.36694e+06; s_MDC_B_prol = 7.24559e+06; s_MDC_CD8_diff = 8.84934e+06; s_MDC_CD8_prol = 7.08302e+06; s_V_IDC_migr = 5e+06